Organism: not recorded
EC: 2.7.1.60

Reactions catalysed
Adenosine triphosphate + D-Glucose <=> Adenosine diphosphate + Glucose 6-phosphate

Enzyme or complex:  N-acetylmannosamine kinase (N-acetylmannosamine kinase, nanK, UniProt A0A1D8FWF4)